Characterised fungal biosynthetic genes: FR901379 (FunBGCs)

Organism: Coleophoma empetri

Genes, in cluster order
- mcfP (WOZ30811.1): cytochrome P450 monooxygenase McfP

References: PMID 36879280